IFNE
Organism: Homo sapiens
Protein name: Interferon epsilon

Receptors in cell-cell communication lists:
1. IFNAR1 (Interferon alpha/beta receptor 1): listed by CellCall (via LIANA), CellTalkDB, ConnectomeDB2025, LRdb, NicheNet v1, NicheNet v2, OmniPath ligrecextra, connectomeDB2020; secreted ligand; inferred from the human pair; stimulation; PMID 32196115, 22410872, 23449591
2. IFNAR1+IFNAR2: listed by CellChatDB (via LIANA), CellChatDB v2, CellPhoneDB v5, Cellinker (via LIANA), ICELLNET (via LIANA), ICELLNET v2, LIANA consensus, OmniPath ligrecextra; IFN-I signalling; secreted signaling; KEGG: hsa04060; Signaling by Interferon; ligand-receptor; Cytokine: type 2; PMID 9208871, 23449591
3. IFNAR2 (Interferon alpha/beta receptor 2): listed by CellCall (via LIANA), CellTalkDB, ConnectomeDB2025, LRdb, NicheNet v1, NicheNet v2, OmniPath ligrecextra, connectomeDB2020; secreted ligand; inferred from the human pair; stimulation; PMID 32196115, 22410872, 23449591
4. ADGRV1 (Adhesion G protein-coupled receptor V1): listed by CellPhoneDB (via LIANA), CellTalkDB, LIANA consensus, NicheNet v2; PMID 32103204
5. IFNA2+IFNAR1+IFNAR2: listed by CellPhoneDB (via LIANA), OmniPath ligrecextra